Altered, Formation of cortical envelope
Key event 534, AOP-Wiki

Level of organisation: Cellular
Cell type: oocyte
Component: object fertilization envelope (GO:0060387), action abnormal

Part of:
- Xenobiotic Inhibition of Dopamine-beta-Hydroxylase and subsequent reduced fecundity (AOP 73, as key event)
- Alpha-noradrenergic antagonism leads to reduced fecundity via delayed ovulation (AOP 126, as key event)